Organism: Homo sapiens
Type: enzyme
EC: 3.1.3.66
General function: Involved in phosphatidyl-inositol-4,5-bisphosphate 4-ph
Specific function: Catalyzes the hydrolysis of the 4-position phosphate of phosphatidylinositol 3,4-bisphosphate, inositol 1,3,4-trisphosphate and inositol 1,4-bisphosphate.

Reactions:
1-phosphatidyl-myo-inositol 3,4-bisphosphate + Water = 1-phosphatidyl-1D-myo-inositol 3-phosphate + Phosphate (experimental data)
reaction R04372 (experimental data)
1-Phosphatidyl-1D-myo-inositol 3,4-bisphosphate + Water = 1-Phosphatidyl-1D-myo-inositol 3-phosphate + Phosphate (experimental data; R07299)

Associated metabolites:
Phosphate; Water; D-myo-Inositol 3,4-bisphosphate; D-myo-Inositol 3-phosphate; myo-Inositol 1-phosphate

Pathways:
Inositol Phosphate Metabolism (SMP00462); Inositol phosphate metabolism (map00562); Joubert syndrome (SMP00582); Phosphatidylinositol Phosphate Metabolism (SMP00463); phosphatidylinositol signaling pathway; Phosphatidylinositol signaling system (map04070)

Gene Ontology:
Biological process: small molecule metabolic process; signal transduction
Cellular component: cytosol
Molecular function: phosphatidylinositol-3,4-bisphosphate 4-phosphatase activity; phosphatidylinositol-4,5-bisphosphate 4-phosphatase activity

References:
PMID 15489334, PMID 9295334

Protein: Type II inositol 3,4-bisphosphate 4-phosphatase (gene INPP4B, UniProt O15327, HMDBP03276, locus 4q31.21); also called Inositol polyphosphate 4-phosphatase type II